Clofibrate (part 1 of 8)
Mus musculus, Comparative Toxicogenomics Database, MeSH D002994

Clofibrate results in decreased expression of mRNA:
- Aamp, Aatk, Abcf1, Abhd8, Acads, Acp1, Acp5, Acp6, Actb, Actr1b, Acy1, Adar, Adcy2, Adh5, Adh7, Adi1, Adipor1, Adk, Adm, Adra2c, Adss2, Afp, Agt, Agxt, Ahcy, Aip, Ak3, Ak4, Akr7a5, Alas1, Aldh2, Aldh7a1, Alox12b, Alox12e, Angptl4, Ankrd46, Anp32a, Antkmt, Aoc1, Ap1m1, Apba3, Apoa4, Apoa5, Apoc4, Apof, Apom, Aprt, Aqp1, Arf1, Arf5, Arfrp1, Arhgap45, Arhgef1, Arid1a, Arih2, Arl2bp, Arl3, Arl6ip5, Arpc4, Art2b, Ascl2, Asgr1, Asgr2, Asl, Asns, Ass1, Atf4, Atl2, Atox1, Atp1a1, Atp1b1, Atp5f1e, Atp5mg, Atp6v0b, Atp6v0d1, Aup1, B4galnt1, Baiap2, Baiap2l1, Banp, Bbs9, Bckdha, Bckdk, Bcl2l13, Bcl7c, Bet1l, Bloc1s1, Bmal1, Bmyc, Bnip3l, Brap, Bri3, Bsg, Btd, C4bp, C8g, Cab39, Caml, Capn7, Casp9, Ccndbp1, Cd151, Cd1d2, Cd8b1, Cd99, Cdc37, Cdh1, Cdh6, Cdhr5, Cdk2ap2, Cdk5, Cdk8, Cdk9, Cdkn1a, Ceacam1, Cebpb, Cebpd, Cenpb, Cfi, Cfl1, Chka, Chmp6, Ciao1, Cirbp, Cldn3, Clic3, Cln3, Cln6, Clpx, Clu, Clvs1, Coa3, Cog1, Col18a1, Colgalt1, Commd4, Commd5, Copb2, Cope, Copg1, Cops7a, Cox6c, Cox7c, Cps1, Cpsf2, Cpsf3, Cramp1, Crygf, Csk, Csnk2a2 (PMID 17585979)
- Csrp2, Ctsa, Ctsb, Ctsd, Ctsf, Ctsh, Ctsl, Cuedc2, Cuta, Cxadr, Cxcr4, Cyp17a1, Cyp1a2, Cyp26a1, Cyp2c40, Cyp2d11, Cyp4f13, Cyp7a1, Cyp7b1, Cyp8b1, Dad1, Dap, Dapk2, Dcps, Dct, Dctn3, Dctpp1, Dcun1d2, Dda1, Ddit4, Ddx3x, Ddx41, Desi1, Dgcr2, Dhh, Dhrs1, Dhrs7, Dhrsx, Dhx30, Dipk1b, Dlst, Dlx5, Dmrtb1, Dmtf1, Dnaaf5, Dnajb4, Dnajc10, Dnm1, Dntt, Dohh, Dok2, Dpf2, Dpp3, Dppa4, Dusp1, Ebna1bp2, Echs1, Edem2, Eef1a1-ps1, Eef2, Egfr, Egr2, Eif1, Eif1a, Eif2b4, Eif2b5, Eif3c, Eif3l, Eif4a2, Eif4g1, Eif6, Elane, Elf1, Elf3, Elmod3, Elof1, Elovl2, Emd, Enpep, Epb41, Ephb4, Eral1, Ercc2, Erp29, Errfi1, Exosc4, Exosc5, Eya1, F10, F11r, F12, F13b, F7, Fah, Fam13b, Fasn, Fbl, Fbxl15, Fdps, Fem1a, Fgf1, Fggy, Fh1, Fkbp2, Fkbp5, Fkbp8, Flcn, Flna, Fpgs, Frat2, Fscn1, Fstl1, Fth1, Fuca1, Fxyd1, Fzd3, Fzd8, G0s2, G6pc1, Gadd45g, Gal, Galnt2, Galr3, Gamt, Gapdhs, Gar1, Gast, Gata6, Gatad2a, Gdf10, Gdpd3, Get3, Gldc, Glud1, Gmnn, Gna12, Gnai3, Gnb2, Gne, Gnl1, Gnmt, Gosr1, Gosr2, Gpatch2, Gpc1, Gpld1, Gpn2, Gpr12, Gpr27, Grina (PMID 17585979)
- Gsg1, Gstp1, Gtf2i, Gtf2ird2, Gtpbp1, Gtpbp2, Guca1a, Guk1, H13, H1f0, H2bc22, H2-T13, H2-D4, H2-K1, H2-K2, H2-Q2, H2-Q4, H2-Q8, H2-T22, Habp2, Hamp2, Hcn2, Hdac5, Hebp1, Herpud1, Hes1, Hes6, Hgfac, Hgsnat, Hif3a, Hnf4a, Hpcal1, Hpcal4, Hpn, Hrg, Hrk, Hsd11b1, Hsp90ab1, Hspa5, Htr1a, Htr5a, Id1, Ier2, Ifi27, Ifitm3, Ifnar1, Ift88, Igf1, Igfbp1, Igfbp4, Ighm, Igkv4-77, Il18, Il2rb, Il4i1, Il9, Imp3, Impdh2, Inpp1, Irf2bp1, Isg15, Itfg1, Itgb1bp1, Itgb5, Itih1, Itih2, Itih4, Itpr1, Jak1, Jmjd6, Jup, Kcnd2, Kcnk1, Kdm1a, Klc4, Klf10, Klf13, Klf2, Klf3, Klhl21, Krr1, Krt4, Krt86, Krtap3-1, Krtcap2, Lag3, Lamp2, Lamtor5, Lcat, Lcp1, Lhx1, Lifr, Limk1, Llgl1, Lman1, Lman2, Lmbr1l, Lmf1, Lmna, Lpin1, Lrg1, Lrrc57, Lsm4, Lsp1, Lsr, Lta4h, Lypla1, Mafg, Mafk, Man2b1, Manf, Map1lc3a, Map1lc3b, Map1s, Map2k5, Map7d1, Mapk1, Mapkapk2, Mapkbp1, MAS, Masp2, Mat2a, Mbl2, Mc5r, Mcee, Mcfd2, Mcrs1, Med27, Mertk, Mfsd1, Slc61a1, Mgp, Mia, Mif4gd, Mindy1, Mknk2, Mns1, Morf4l2, Mrap, Mrfap1, Mrpl23, Mrpl27, Mrpl34, Mrpl38, Mrpl4, Mrpl53, Mrpl54, Mrps28, Mrps34, Mt2 (PMID 17585979)
- Mt3, Mtarc2, Mug1, Myd88, Myh2, Myo1b, Naa80, Naglu, Nat8f1, Nbeal2, Nde1, Ndufa11, Ndufa6, Ndufab1, Ndufb10, Ndufb2, Ndufb6, Ndufs2, Ndufv1, Ndufv3, Nedd4l, Nfe2l1, Nfil3, Nfkb1, Nfkbia, Nicn1, Ninj1, Nit2, Nnmt, Nog, Nop10, Npc2, Npm3, Nppa, Nr1d2, Nr2c1, Nr2f6, Nr6a1, Nrbp2, Nrtn, Nsd1, Nsdhl, Nsun2, Nucb1, Nucks1, Nudcd3, Nup107, Nup35, Nupr1, Nxf1, Oat, Ocel1, Ogfr, Oprd1, Or13j1, Orm2, Ormdl3, Os9, Osbpl1a, Osbpl9, Pam16, Pck1, Pcsk6, Pcyt2, Pdia6, Pdlim7, Pdxdc1, Pemt, Pex11b, Pex2, Pex5, Pfkl, Pgls, Pih1d1, Pim1, Pin1, Pipox, Pkdcc, Pklr, Plac8, Plbd1, Pld1, Plekhb2, Plg, Plk1, Plk-ps1, Plod3, Pnp, Polm, Por, Ppat, Ppib, Ppm1a, Ppm1b, Ppm1g, Ppp1r15a, Ppp1r2, Ppp4c, Prdx2-ps1, Prdx6, Prkcsh, Prkcz, Prkg2, Prl2c2, Proc, Pros1, Prpf6, Prps1, Prrc1, Prrg2, Psmb10, Psmb5, Psmc3, Psmg4, Pspc1, Pspn, Ptcd2, Ptcd3, Ptgis, Ptov1, Ptprb, Pxmp2, Pygo2, Qsox1, Rab3ip, Rab4a, Rab4b, Rab7-ps1, Rabac1, Rad23a, Rad52, Rag1, Ralgds, Ramp1, Ranbp3, Rapgef4, Rbck1, Rbp1, Rcc1, Rcl1, Rfk, Rhob, Rhoc, Ric8a, Rmnd5a, Rnaseh2a, Rnaseh2c, Rnaset2a, Rnf13, Rnf167 (PMID 17585979)
- Rnf208, Rnh1, Rpl10a, Rpl13, Rpl27a, Rpl28, Rpl37a, Rpl6, Rpl8, Rpn1, Rpn2, Rps16, Rps20, Rps23, Rps27, Rps3a1, Rps4x, Rpsa, Rras, Rrp9, Rrs1, Rsl24d1, Rundc3a, Rwdd4a, Rxrb, Samd4b, Sar1b, Saraf, Sars2, Sart3, Sbno1, Scamp3, Scarb1, Scgb1a1, Scp2-ps2, Sct, Sdhc, Sdsl, Sebox, Sec11c, Sec13, Sec23b, Sec31a, Sec61a1, Sec61b, Selenbp1, Selenof, Sem1, Serpina1a, Serpina3k, Serpina3m, Serpina3n, Serpina6, Serpinc1, Serpine2, Serpinf1, Serping1, Sft2d1, Sgk1, Sh2b1, Sh3glb1, Shisa5, Shmt1, Six4, Skap2, Slc10a1, Slc12a4, Slc1a4, Slc67a1, Slc25a10, Slc25a25, Slc25a47, Slc25a51, Slc2a8, Slc30a3, Slc30a4, Slc35a2, Slc37a4, Slc38a10, Slc3a2, Slc5a11, Slc66a2, Slc6a13, Slc7a2, Slc7a5, Slfn3, Slu7, Smarcad1, Smpd1, Smpd2, Smtn, Sncb, Snd1, Snrpc, Snx2, Soat2, Sod3, Sox11, Sox18, Sp110, Spast, Spcs2, Spib, Spin1, Spns1, Sqle, Sqor, Sra1, Srp68, Srpra, Srsf4, Sry, Ssna1, Sstr4, St3gal1, St3gal5, Stam, Stard10, Sts, Sult1a1, Sult1b1, Supt5, Surf4, Syn1, Syngr2, Syngr4, Taf9, Tapbp, Tat, Tax1bp3, Tbk1, Tbl3, Tbrg1, Tbrg4, Tcf7l1, Tcn2, Tcra-V11.1, Tex264, Tfr2, Thap7, Tie1, Timm8b, Tiprl, Tlx2, Tm2d2, Tm9sf1, Tmc6, Tmed10, Tmed2, Tmed9 (PMID 17585979)
- Tmem11, Tmem115, Tmem160, Tmem176a, Tmem176b, Tmem208, Tmem259, Tmem9b, Tnk2, Tpm3, Tpmt, Tpsb2, Tpst1, Traf2, Traf6, Tram1, Trav6-2, Trim28, Trim3, Trim43a, Trip6, Trp53-ps, Tspan3, Tspan4, Tspan9, Tspo, Tssc4, Tssk1, Tst, Tuba3a, Tubb2a, Tubb5, Tubg1, Tubg2, Txn2, Txnip, Txnl4a, Txnrd1, Tyk2, U2af1, U2af1l4, Uba2, Ubc, Ube2m, Ubl5, Ubqln1, Ubr4, Ulk1, Unc119, Unc93b1, Uox, Upf2, Uqcr11, Uqcrc1, Use1, Usf2, Usp7, Utp20, Uvrag, Vamp5, Vcam1, Vkorc1, Vpreb1a, Vps28, Vps37b, Vps72, Vta1, Vtn, Wdr26, Wdr82, Wfdc18, Xiap, Xpnpep1, Yipf1, Yipf3, Yipf5, Ypel3, Ythdf2, Zap70, Zdhhc6, Zfp2, Zfp292, Zfp36l2, Zfp444, Zfp598, Zfp703, Zfp706, Zfp746, Zfpm1, Zftraf1, Znhit1, Znhit2 (PMID 17585979)
- Abca8a, Abhd14b, Abracl, Abtb1, Actr8, Adamts7, Adgrf1, Agap3, Agfg2, Agrn, Ahr, Amdhd2, Ampd2, Ank3, Anks1, Ankzf1, Ap5s1, Ap5z1, Aph1b, Apol7a, Apol7c, Aqp11, Arl6ip4, Atg13, Atosa, Avpr1a, B9d2, Bcar1, Bcl2l2, Bmf, Brwd1, Btbd2, Btg1, C1qb, C1s1, C2, C4b, Cacfd1, Cars1, Casp6, Cbx3, Ccdc28b, Ccdc71, Ccdc85b, Cd2bp2, Cd82, Cdip1, Cdk5rap3, Cds2, Cep89, Cflar, Chic2, Ciz1, Clcn2, Cln8, Cnot8, Coro7, Cpsf4, Creb3l2, Crtc2, Ctdnep1, Ctdsp2, Ctnnbip1, Cul7, Cyb561a3, Cyp3a44, Ddx17, Dexi, Dgat2, Dmac2, Dnm2, Dnpep, Echdc3, Efhd2, Ehmt2, Eif4ebp1, Ell, Elmo3, Endog, Enho, Enpp3, Epas1, Epha1, Ermard, Etnk2, F11, F5, Fam114a1, Fam161a, Fam174a, Fam234a, Fat1, Fbh1, Fdxr, Fgd6, Fgfr4, Fgl1, Flot1, Fmo2, Fn3k, Frmd4b, Frmd8, Gba2, Gch1, Glb1, Gle1, Gmppb, Golph3l, Gpcpd1, Gpt2, Grb14, Grb2, Grtp1, H2ac10, H2az2, H2-D1, H2-T10, Hal, Hdac11, Hdgfl2, Hdhd3, Hexa, Hmga1, Hmgcr, Hoga1, Hps4, Hyi, Iah1, Iffo1, Ifit1, Ift122, Ift140, Ift46, Igsf8, Inf2, Ing1, Ing2, Ing4, Ints9, Iqce, Irf1, Irf2, Irf5, Ivd, Ivns1abp, Izumo4, Kank1, Kifc2, Kin, Kiz (PMID 23811191)
- Ldlrad4, Lgals8, Lin7a, Lrig3, Lrpap1, Lrrc45, Lrrc56, Lrtm1, Lrwd1, Lztr1, Lzts3, Maf1, Magi1, Magt1, Manbal, Map3k10, Mapk3, Mast3, Mcoln1, Mettl21a, Mgam, Mia3, Mib1, Mib2, Mindy2, Mllt6, Mov10, Mpnd, Mroh1, Mrpl2, Msto1, Mtmr14, Mxd4, Mxi1, N4bp2l1, Ndfip1, Neu1, Ngef, Nherf1, Nisch, Nkiras2, Nme3, Nosip, Nr1h2, Nr1i3, Nrbp1, Nudt16l1, Oas1c, Oasl1, Osgep, Ostc, Otud5, Oxld1, Paqr9, Parp14, Parp16, Pbxip1, Pcbp4, Pcnx3, Pde4dip, Peli2, Pex6, Pfkm, Phka2, Phkg2, Pik3r2, Pkd1, Plbd2, Plcg1, Plekha5, Plekhg5, Plxnb1, Pnkp, Pold4, Polg2, Ppcdc, Ppp4r4, Prkd3, Prkra, Prodh, Proser2, Proz, Prr14, Psmb8, Psmb9, Ptprf, Ptprg, Ptprk, Puf60, Pwwp3a, Rab24, Rab3gap2, Rab40c, Rabep2, Raf1, Ranbp10, Rcor1, Rela, Rell1, Rgp1, Rgs12, Rhoq, Rilpl2, Rpain, Rtkn, Rwdd3, Sars1, Sat1, Scand1, Scyl1, Sdc4, Sdf2l1, Sec22c, Sec23ip, Selenoo, Sephs2, Sesn2, Setd1b, Setd4, Sh3bp5, Sh3yl1, Shroom1, Sirt4, Sirt7, Slc17a5, Slc1a2, Slc25a19, Slc25a28, Slc25a38, Slc29a1, Slc35b2, Slc35e2, Slc46a3, Slc66a1, Slc6a12, Slc8b1, Smarcd2, Smim14, Snx21, Spata13, Spata2l, Spsb2, Srebf1, Stard3, Stim2, Stk11ip, Stom, Sun2, Surf1, Sympk (PMID 23811191)
- Sys1, Tbc1d22a, Tent5c, Tesk2, Thap3, Tk2, Tle2, Tm4sf4, Tmed3, Tmem19, Tmem203, Tmem234, Tmem256, Tmem9, Tmem97, Tmt1a, Tnfaip2, Tnfaip8l1, Tprkb, Tradd, Trafd1, Trex1, Trim11, Trim12a, Trrap, Tsc22d4, Ttc39a, Ubald2, Ubn2, Ubr2, Ubxn6, Ugp2, Usp18, Vasn, Vps11, Vps9d1, Wbp1, Wdr19, Wdr81, Wipi1, Wwc2, Xab2, Xrcc1, Yipf2, Zbtb4, Zbtb48, Zbtb5, Zfand2b, Zfp414, Zfp523, Zfp524, Zfp707, Zfp771, Zfp93, Zhx3, Zkscan17, Znrf1 (PMID 23811191)
- Abcg1, Acacb, Arrdc4, Cdca7l, Comtd1, Dapp1, Fam107a, Fgg, Gpc4, H2-Q7, Klf12, Mgme1, Mycn, Nefh, Nif3l1, Nudt1, Pde1b, Pla1a, Ppih, Ptpn3, Rabl3, Rangrf, Rbm14, Rpl7l1, Slc10a2, Slc16a2, Smpdl3b, Sorl1, Srm, Sult1e1, Tacc1, Tent5a, Tstd1, Wdr31, Wdr73, Wnt4, Zbtb45, Zfp276, Zfp593, Znrd2 (PMID 25270620)
- Cela1, Cyp4f14, Fmo3, Gprin3, Gulo, Hsd3b2, Oxnad1, Rdh5, Sdr9c7 (PMID 30629241)
- Abcg5, Abcg8, Fgf15, Nr0b2, Nr1h3, Nr1h4, Slc51b (PMID 28973556)
- Slco1a1, Slco1b2, Slco2a1, Slco2b1 (PMID 15919853)
- Hsd3b, Serpina12, Slc22a7 (PMID 33549593)
- Sult5a1, Ugt2b1 (PMID 22496397)
- Fabp4 (PMID 21392566)

Clofibrate results in increased expression of mRNA:
- Aadat, Abcb4, Abcd3, Abhd5, Acaa1a, Acaa2, Acadl, Acadm, Acot9, Acox1, Acsl5, Actn1, Adar, Adcyap1, Agfg1, Agtr2, Akr1e1, Aldh1a1, Aldh1a7, Aldh3a2, Amy1, Anapc1, Ankrd17, Ankrd40, Ankrd42, Anxa2, Arpc2, Atp5f1c, Axl, Bach1, Baz1b, Bcas3, Bcl6b, Bdnf, Bex6, Bnip1, Bpifb1, C2cd2, Cacna1a, Cacna1e, Ca12, Cat, Ccdc47, Ccdc88a, Ccni, Ccr5, Cct2, Cct5, Cd2, Cd36, Cd3d, Cdc16, Cdc25b, Cdc34, Cdh2, Cdh4, Ces1d, Cftr, Chkb, Chpt1, Chrna1, Cntrl, Col15a1, Col17a1, Col1a1, Coq9, Cox6a1, Cr1l, Crygd, Cst7, Ctse, Cxcl1, Cyp2c39, Cyp4a12b, Dbi, Dbp, Decr1, Defa-ps1, Degs1, Dmd, Dnaaf11, Dnajc17, Dnajc21, Dnal4, Dnmt3a, Dpm2, Dram2, Dusp9, Eci2, Ehhadh, Eif2s2, Eif3e, Eif5b, Elavl3, Elovl3, Epha5, Ephx2, Erlin1, Eya4, Fabp1, Fabp2, Fahd1, Fezf2, Fkbp3, Foxq1, Frmd6, Fubp1, Fxn, Fzd4, Gip, Glb1l, Gmip, Grap2, Grhpr, Grpr, H1f9, Hacd3, Hccs, Hipk3, Hivep1, Hmgcl, Hnrnpa2b1, Hoxc5, Hprt1, Hps4, Hsd17b11, Hsd17b12, Hsd17b4, Hsd3b6, Hsdl2, Ibtk, Ifit1, Ifng, Igdcc3, Ighv1-54, Igkv10-96, Iigp1, Il12a, Impa1, Impact, Inca1, Inmt, Ipo5, Iqgap3, Itgb7, Ivns1abp, Kcna4, Kcnj12, Kcnj8, Kcnq1 (PMID 17585979)
- Kif1a, Kif22, Klk1, Klk1b8, Lama1, Lamb3, Lgals3, Lgals9, Lgr5, Lias, Lonp2, Lox, Lrrfip2, Lsm14b, Macroh2a1, Mageh1, Mapk8ip3, Matn3, Mcl1, Me1, Meis3, Mep1b, Mfap4, Mgll, Mmp7, Mnat1, Mrm3, Mrpl17, Mrpl57, Mrps18a, Msh2, Msh3, Mtif2, Myoc, Naalad2, Nckap1, Ncs1, Ndufa5, Nfic, Nhsl2, Nkx3-1, Nme1, Nol7, Nos2, Nrp1, Nsmce1, Ofa, Or13e8, Pacs1, Pawr, Pcnp, Pcsk5, Pdcd4, Pex11a, Pfkp, Phb1, Phf12, Phlda1, Plcb1, Polrmt, Pomc, Pou5f1, Psg19, Psg-ps1, Psma3, Psma4, Psma5, Psmb4, Psmb7, Ptpn6, Ptprd, Ptpre, Ptrh2, Rab21, Rad9a, Raet1e, Rai2, Rala, Ralgps2, Rasal1, Rdh16, Recql5, Resp18, Retsat, Rhoq, Rhou, Rhox6, Rnf38, Rnf7, Rnpepl1, Rogdi, Rpl30, Rpl32, Rpl7, Rps28, Rsrc2, Rtn4, S100a13, S100a3, Sc5d, Scd1, Scoc, Scp2, Scrg1, Sec14l2, Sec22b, Sec61a2, Sec63, Serpinh1, Skp1, Slc27a2, Slc27a4, Slc35a1, Slc4a1, Smarcd1, Snx12, Sp1, Speg, Spg21, Spock2, Sprr2a1, Srgn, Sspn, St6galnac1, Sulf2, Surf6, Synpo, Tbcb, Tcf15, Tdo2, Tfap2c, Tfpi2, Thrap3, Timd2, Tk2, Tm2d1, Tmem150a, Tmsb4x, Tomm70a, Tor3a, Tox4, Tpd52, Tpk1, Tpm1, Trim37, Trip12, Tubb6, Txnl1, Uba5, Uck2 (PMID 17585979)
- Ugt1a6a, Upk2, Uqcrb, Uqcrc2, Usp12, Utrn, Vbp1, Vdac1, Vldlr, Vmn2r37, Vnn1, Xpo1, Ywhab, Zfp799, Zfx, Zwint (PMID 17585979)
- Abhd1, Abhd6, Acat1, Acot12, Acot4, Acot8, Acsl1, Adam11, Adck2, Adtrp, Alpl, Apmap, Arhgef3, Arl8b, Asb13, Asic5, Aspa, Bace1, Bclaf1, Bhlhb9, Brap, Caprin2, Casp8, Cbfa2t3, Ccdc107, Cdca7, Ces1e, Cidec, Clstn3, Cmbl, Cmss1, Cops6, Cpsf4l, Cpt1b, Crat, Creg1, Crot, Csad, Cycs, Cyp4a12a, Cyp4a31, Dcaf5, Dennd4a, Dhrs4, Dnai1, Dynll2, E2f8, Ech1, Ehd4, Elmod3, Enc1, Entpd5, Fas, Fbf1, Fbxo21, Fitm2, Gadd45b, Galnt2, Gpat3, Gpatch2l, Gpcpd1, Gpd1, Gpd2, Grhl1, Grpel2, Gtf2ird1, Hacd1, Hadha, Hadhb, Hilpda, Hsd17b10, Hsd3b7, Hsp90aa1, Hspa1a, Hspa4, Hspa4l, Hspa9, Hspb1, Hspd1, Hsph1, Hycc2, Id1, Insc, Insig2, Jag1, Jun, Kdsr, Kras, Krt23, Ldhal6b, Lgals4, Lgals6, Lipe, Lpin2, Lpl, Lrfn3, Ly6d, Map2k3os, Map3k13, Mcm8, Mmd, Mtap, Mttp, Nceh1, Ndrg1, Nrip1, Olfml2b, Paip2, Pank1, Paqr7, Pctp, Pdk2, Pdk4, Pex1, Picalm, Pla2g6, Plin2, Plin5, Pllp, Pmm1, Pnpla2, Polr1f, Ppm1k, Ppp2r2d, Prelid3b, Psmc6, Psmd12, Psmd14, Psmd4, Psmd5, Psmd9, Psmf1, Rab30, Rab9, Rad51b, Rapgef5, Rasl2-9, Rbpms, Rcbtb2, Rhbdd2, Rnf24, Rpia, Rreb1, Rtf2, Scyl2, Serinc2, Serpine1, Sgk2, Slc16a1, Slc19a1 (PMID 23811191)
- Slc22a21, Slc22a5, Slc25a20, Slc25a30, Slc25a42, Slc27a1, Smyd4, Spon2, St8sia3, Sugct, Synj2, Szrd1, Tenm3, Tgoln1, Tgoln2, Tlcd4, Tlr5, Tmed5, Tmem33, Tmem64, Tmem82, Tmem98, Trpv2, Txnip, Ube2k, Unc79, Unc93a, Vwa8, Wbp1l, Wdr73, Wnt5a, Wrnip1, Zbtb37, Zc3h13, Zdhhc13, Zfp655, Zranb3 (PMID 23811191)
- Acaa1b, Acot3, Apoe, Asah1, Bhlhe40, Cd24a, Cln5, Ctsa, Ctsl, Fabp3, Fam107b, Fbp2, Gabarap, Glmp, Gnpda1, Grn, Hbegf, Hexa, Itpr3, Lamp1, Lpcat3, Mfsd1, Nfe2l2, Renbp, Rragc, Stx3, Tamalin, Tbx3, Tpp1, Uap1l1, Washc2, Wdr81, Wwtr1 (PMID 25270620)
- Abcc2, Abcg5, Aldh9a1, Gsta1, Gstm1, Gstm3, Gstm4, Papss2, Slc47a1, Ugt1a5 (PMID 22496397)
- Gstk1, Gstm5, Gstt1, Gstt2, Gstz1, Mgst1, Mgst3 (PMID 18723825)
- Ahr, Cyp2b10, Cyp3a11, Nqo1, Nr1i2, Ppara (PMID 17627975)
- Celf2, Chrna2, Csf2rb, Dnase2a, Golm2, Rarres1 (PMID 30629241)
- Abcb11, Cyp7a1, Nr5a2, Slc10a1, Slco1b2 (PMID 28973556)
- Abcd2, Ccnd1, Cidea, CYP4A11, Mcm6 (PMID 33549593)
- Cyp2b9, Cyp4a10, Igfbp1, Mt2 (PMID 11356909)
- Abcb1a, Abcc4, Abcg2 (PMID 16467456)
- Fgf15, Gpbar1, Nr0b2 (PMID 29175453)
- Flg, Ivl, Loricrin (PMID 10951269)
- Ugt1a6a, Ugt1a9, Ugt2b36 (PMID 19144771)
- Acot1, Acot2 (PMID 10787442)
- Cpt1a, Hmgcs2 (PMID 11171094)
- Abcc3 (PMID 15833929)
- Cds2 (PMID 14594999)
- Cyp4a14 (PMID 15919853)
- CYP4A2 (PMID 10787435)
- Cyp4f15 (PMID 11160642)
- Pck1 (PMID 9518257)
- Ptgs2 (PMID 9013627)
- Ucp3 (PMID 10342807)
- Ugt2b5 (PMID 3117546)

Clofibrate results in increased expression of protein:
- Chek1, Hells, Jun, Phex, Pik3r5, Prl2c3, Rif1, Slc2a1, Stmn1, Vegfa (PMID 20025956)
- Abcb1a, Abcc3, Abcc4, Abcg2 (PMID 16467456)
- Acaa2, Bcl2l1, Hadha (PMID 21338618)
- Flg, Ivl, Loricrin (PMID 10951269)
- Ephx1, Ephx2 (PMID 3318844)
- Acot2 (PMID 10787442)
- Dhrs4 (PMID 12680773)
- Nos2 (PMID 16054168)
- Nqo1 (PMID 17188792)
- Ptgs2 (PMID 9013627)

Clofibrate affects the expression of mRNA:
- Dnaja1, Got1, Hook2, Hscb, Kcnn2, Mal2, Mt1, Naa50, Slc2a5, Stip1, Trib3 (PMID 23811191)
- Akap8, Aurkaip1, Ccs, Crct1, Csnk1d, Dsc2, Etf1, Grik5, Ndufs6, Tyms-ps (PMID 17585979)
- Cyp4f16 (PMID 11160642)

Clofibrate analog results in increased expression of mRNA:
- Egr1, Fos, Fosb, Jun, Junb (PMID 8764118)

Clofibrate results in increased activity of protein:
- Ephx1, Ephx2 (PMID 3621371)
- Pgs1 (PMID 14594999)
- Ppara (PMID 7684926)

Clofibrate results in decreased expression of protein:
- Apob, Hmgcr (PMID 20573577)

Clofibrate results in decreased activity of protein:
- Hmgcr (PMID 18611391)
- Nnmt (PMID 18442974)

Clofibrate affects the localization of protein:
- Nr1i3 (PMID 17962186)

Clofibrate results in increased stability of protein:
- Rxra (PMID 12753917)

Interactions in context:
- [Clofibrate co-treated with Acetaminophen] affects the expression of AAK1 mRNA (PMID 17585979)
- PPARA affects the reaction [[Clofibrate co-treated with Acetaminophen] affects the expression of AAK1 mRNA] (PMID 17585979)
- [Clofibrate co-treated with Acetaminophen] affects the expression of AAMP mRNA (PMID 17585979)
- PPARA affects the reaction [[Clofibrate co-treated with Acetaminophen] affects the expression of AAMP mRNA] (PMID 17585979)
- PPARA promotes the reaction [Clofibrate results in increased expression of ABCB1A mRNA] (PMID 16467456)
- PPARA promotes the reaction [Clofibrate results in increased expression of ABCB1A protein] (PMID 16467456)
- [Clofibrate co-treated with Acetaminophen] affects the expression of ABCB4 mRNA (PMID 17585979)
- PPARA affects the reaction [[Clofibrate co-treated with Acetaminophen] affects the expression of ABCB4 mRNA] (PMID 17585979)
- [Clofibrate co-treated with Acetaminophen] affects the expression of ABCB7 mRNA (PMID 17585979)
- PPARA affects the reaction [[Clofibrate co-treated with Acetaminophen] affects the expression of ABCB7 mRNA] (PMID 17585979)
- [Clofibrate binds to PPARA protein] which results in increased expression of ABCC3 mRNA (PMID 15833929)
- [Clofibrate co-treated with Acetaminophen] affects the expression of ABCC3 mRNA (PMID 17585979)
- PPARA affects the reaction [[Clofibrate co-treated with Acetaminophen] affects the expression of ABCC3 mRNA] (PMID 17585979)
- PPARA promotes the reaction [Clofibrate results in increased expression of ABCC3 mRNA] (PMID 16467456)
- PPARA promotes the reaction [Clofibrate results in increased expression of ABCC3 protein] (PMID 16467456)
- [Clofibrate results in increased activity of PPARA protein] which results in increased expression of ABCC4 mRNA (PMID 22496397)
- PPARA promotes the reaction [Clofibrate results in increased expression of ABCC4 mRNA] (PMID 16467456)
- PPARA promotes the reaction [Clofibrate results in increased expression of ABCC4 protein] (PMID 16467456)
- PPARA protein affects the reaction [Clofibrate results in increased expression of ABCC4 mRNA] (PMID 22496397)
- [Clofibrate co-treated with Acetaminophen] affects the expression of ABCD3 mRNA (PMID 17585979)
- PPARA affects the reaction [[Clofibrate co-treated with Acetaminophen] affects the expression of ABCD3 mRNA] (PMID 17585979)
- [Clofibrate co-treated with Acetaminophen] affects the expression of ABCG2 mRNA (PMID 17585979)
- PPARA affects the reaction [[Clofibrate co-treated with Acetaminophen] affects the expression of ABCG2 mRNA] (PMID 17585979)
- PPARA promotes the reaction [Clofibrate results in increased expression of ABCG2 mRNA] (PMID 16467456)
- PPARA promotes the reaction [Clofibrate results in increased expression of ABCG2 protein] (PMID 16467456)
- Clofibrate inhibits the reaction [PPARA gene mutant form results in increased expression of ABCG5 mRNA] (PMID 29175453)
- Clofibrate inhibits the reaction [PPARA gene mutant form results in increased expression of ABCG8 mRNA] (PMID 29175453)
- [Clofibrate co-treated with Acetaminophen] affects the expression of ABHD14A mRNA (PMID 17585979)
- PPARA affects the reaction [[Clofibrate co-treated with Acetaminophen] affects the expression of ABHD14A mRNA] (PMID 17585979)
- [Clofibrate co-treated with Acetaminophen] affects the expression of ACAA1A mRNA (PMID 17585979)
- PPARA affects the reaction [[Clofibrate co-treated with Acetaminophen] affects the expression of ACAA1A mRNA] (PMID 17585979)
- [Clofibrate co-treated with Acetaminophen] affects the expression of ACAA2 mRNA (PMID 17585979)
- PPARA affects the reaction [[Clofibrate co-treated with Acetaminophen] affects the expression of ACAA2 mRNA] (PMID 17585979)
- [Clofibrate co-treated with Acetaminophen] affects the expression of ACADL mRNA (PMID 17585979)
- PPARA affects the reaction [[Clofibrate co-treated with Acetaminophen] affects the expression of ACADL mRNA] (PMID 17585979)
- [Clofibrate co-treated with Acetaminophen] affects the expression of ACADM mRNA (PMID 17585979)
- PPARA affects the reaction [[Clofibrate co-treated with Acetaminophen] affects the expression of ACADM mRNA] (PMID 17585979)
- [Clofibrate co-treated with Acetaminophen] affects the expression of ACADS mRNA (PMID 17585979)
- PPARA affects the reaction [[Clofibrate co-treated with Acetaminophen] affects the expression of ACADS mRNA] (PMID 17585979)
- [Clofibrate co-treated with Acetaminophen] affects the expression of ACO2 mRNA (PMID 17585979)
- PPARA affects the reaction [[Clofibrate co-treated with Acetaminophen] affects the expression of ACO2 mRNA] (PMID 17585979)
- [Clofibrate co-treated with Acetaminophen] affects the expression of ACOT1 mRNA (PMID 17585979)
- PPARA affects the reaction [[Clofibrate co-treated with Acetaminophen] affects the expression of ACOT1 mRNA] (PMID 17585979)
- PPARA promotes the reaction [Clofibrate results in increased expression of ACOT1 mRNA] (PMID 10787442)
- [Clofibrate co-treated with Acetaminophen] affects the expression of ACOT13 mRNA (PMID 17585979)
- PPARA affects the reaction [[Clofibrate co-treated with Acetaminophen] affects the expression of ACOT13 mRNA] (PMID 17585979)
- PPARA promotes the reaction [Clofibrate results in increased expression of ACOT2 mRNA] (PMID 10787442)
- PPARA promotes the reaction [Clofibrate results in increased expression of ACOT2 protein] (PMID 10787442)
- [Clofibrate co-treated with Acetaminophen] affects the expression of ACOX1 mRNA (PMID 17585979)
- PPARA affects the reaction [[Clofibrate co-treated with Acetaminophen] affects the expression of ACOX1 mRNA] (PMID 17585979)
- [Clofibrate co-treated with Acetaminophen] affects the expression of ACP1 mRNA (PMID 17585979)
- PPARA affects the reaction [[Clofibrate co-treated with Acetaminophen] affects the expression of ACP1 mRNA] (PMID 17585979)
- [Clofibrate co-treated with Acetaminophen] affects the expression of ACSL1 mRNA (PMID 17585979)
- PPARA affects the reaction [[Clofibrate co-treated with Acetaminophen] affects the expression of ACSL1 mRNA] (PMID 17585979)
- [Clofibrate co-treated with Acetaminophen] affects the expression of ACSL5 mRNA (PMID 17585979)
- PPARA affects the reaction [[Clofibrate co-treated with Acetaminophen] affects the expression of ACSL5 mRNA] (PMID 17585979)
- [Clofibrate co-treated with Acetaminophen] affects the expression of ACTC1 mRNA (PMID 17585979)
- PPARA affects the reaction [[Clofibrate co-treated with Acetaminophen] affects the expression of ACTC1 mRNA] (PMID 17585979)
- [Clofibrate co-treated with Acetaminophen] affects the expression of ACTG1 mRNA (PMID 17585979)
- PPARA affects the reaction [[Clofibrate co-treated with Acetaminophen] affects the expression of ACTG1 mRNA] (PMID 17585979)
- [Clofibrate co-treated with Acetaminophen] affects the expression of ACVRL1 mRNA (PMID 17585979)
- PPARA affects the reaction [[Clofibrate co-treated with Acetaminophen] affects the expression of ACVRL1 mRNA] (PMID 17585979)
- [Clofibrate co-treated with Acetaminophen] affects the expression of ADAM15 mRNA (PMID 17585979)
- PPARA affects the reaction [[Clofibrate co-treated with Acetaminophen] affects the expression of ADAM15 mRNA] (PMID 17585979)
- [Clofibrate co-treated with Acetaminophen] affects the expression of ADAM9 mRNA (PMID 17585979)
- PPARA affects the reaction [[Clofibrate co-treated with Acetaminophen] affects the expression of ADAM9 mRNA] (PMID 17585979)
- [Clofibrate co-treated with Acetaminophen] affects the expression of ADH1 mRNA (PMID 17585979)
- PPARA affects the reaction [[Clofibrate co-treated with Acetaminophen] affects the expression of ADH1 mRNA] (PMID 17585979)
- [Clofibrate co-treated with Acetaminophen] affects the expression of ADK mRNA (PMID 17585979)
- PPARA affects the reaction [[Clofibrate co-treated with Acetaminophen] affects the expression of ADK mRNA] (PMID 17585979)
- [Clofibrate co-treated with Acetaminophen] affects the expression of ADORA1 mRNA (PMID 17585979)
- PPARA affects the reaction [[Clofibrate co-treated with Acetaminophen] affects the expression of ADORA1 mRNA] (PMID 17585979)
- [Clofibrate co-treated with Acetaminophen] affects the expression of ADRA1B mRNA (PMID 17585979)
- PPARA affects the reaction [[Clofibrate co-treated with Acetaminophen] affects the expression of ADRA1B mRNA] (PMID 17585979)
- [Clofibrate co-treated with Acetaminophen] affects the expression of ADRB1 mRNA (PMID 17585979)
- PPARA affects the reaction [[Clofibrate co-treated with Acetaminophen] affects the expression of ADRB1 mRNA] (PMID 17585979)
- [Clofibrate co-treated with Acetaminophen] affects the expression of ADRB2 mRNA (PMID 17585979)
- PPARA affects the reaction [[Clofibrate co-treated with Acetaminophen] affects the expression of ADRB2 mRNA] (PMID 17585979)
- [Clofibrate co-treated with Acetaminophen] affects the expression of ADRB3 mRNA (PMID 17585979)
- PPARA affects the reaction [[Clofibrate co-treated with Acetaminophen] affects the expression of ADRB3 mRNA] (PMID 17585979)
- [Clofibrate co-treated with Acetaminophen] affects the expression of AGRN mRNA (PMID 17585979)
- PPARA affects the reaction [[Clofibrate co-treated with Acetaminophen] affects the expression of AGRN mRNA] (PMID 17585979)
- [Clofibrate co-treated with Acetaminophen] affects the expression of AGT mRNA (PMID 17585979)
- PPARA affects the reaction [[Clofibrate co-treated with Acetaminophen] affects the expression of AGT mRNA] (PMID 17585979)
- [Clofibrate co-treated with Acetaminophen] affects the expression of AGXT mRNA (PMID 17585979)
- PPARA affects the reaction [[Clofibrate co-treated with Acetaminophen] affects the expression of AGXT mRNA] (PMID 17585979)
- [Clofibrate co-treated with Acetaminophen] affects the expression of AHSG mRNA (PMID 17585979)
- PPARA affects the reaction [[Clofibrate co-treated with Acetaminophen] affects the expression of AHSG mRNA] (PMID 17585979)
- [Clofibrate co-treated with Acetaminophen] affects the expression of AK3 mRNA (PMID 17585979)
- PPARA affects the reaction [[Clofibrate co-treated with Acetaminophen] affects the expression of AK3 mRNA] (PMID 17585979)
- [Clofibrate co-treated with Acetaminophen] affects the expression of AK4 mRNA (PMID 17585979)
- PPARA affects the reaction [[Clofibrate co-treated with Acetaminophen] affects the expression of AK4 mRNA] (PMID 17585979)
- [Clofibrate co-treated with Acetaminophen] affects the expression of AKAP12 mRNA (PMID 17585979)
- PPARA affects the reaction [[Clofibrate co-treated with Acetaminophen] affects the expression of AKAP12 mRNA] (PMID 17585979)
- [Clofibrate co-treated with Acetaminophen] affects the expression of AKR1C6 mRNA (PMID 17585979)
- PPARA affects the reaction [[Clofibrate co-treated with Acetaminophen] affects the expression of AKR1C6 mRNA] (PMID 17585979)
- [Clofibrate co-treated with Acetaminophen] affects the expression of AKR1E1 mRNA (PMID 17585979)
- PPARA affects the reaction [[Clofibrate co-treated with Acetaminophen] affects the expression of AKR1E1 mRNA] (PMID 17585979)
- [Clofibrate co-treated with Acetaminophen] affects the expression of ALAD mRNA (PMID 17585979)
- PPARA affects the reaction [[Clofibrate co-treated with Acetaminophen] affects the expression of ALAD mRNA] (PMID 17585979)
- [Clofibrate co-treated with Acetaminophen] affects the expression of ALAS1 mRNA (PMID 17585979)
- PPARA affects the reaction [[Clofibrate co-treated with Acetaminophen] affects the expression of ALAS1 mRNA] (PMID 17585979)
- [Clofibrate co-treated with Acetaminophen] affects the expression of ALAS2 mRNA (PMID 17585979)
- PPARA affects the reaction [[Clofibrate co-treated with Acetaminophen] affects the expression of ALAS2 mRNA] (PMID 17585979)
- Clofibrate inhibits the reaction [[Fatty Acids, Nonesterified binds to ALB protein] which results in decreased expression of BCL2L1 protein] (PMID 21338618)
- Clofibrate inhibits the reaction [[Fatty Acids, Nonesterified binds to ALB protein] which results in decreased expression of BCL2 protein] (PMID 21338618)
- Clofibrate inhibits the reaction [[Fatty Acids, Nonesterified binds to ALB protein] which results in decreased expression of CAT protein] (PMID 21338618)
- Clofibrate inhibits the reaction [[Fatty Acids, Nonesterified binds to ALB protein] which results in decreased expression of PPARA mRNA] (PMID 21338618)
